Pathway of all possible EGFR family dimer combinations showing various growth factors known to activate EGFR family and all possible dimer combinations
The Role of EGFR Family Inhibitors in Muscle Invasive Bladder Cancer: A Review of Clinical Data and Molecular Evidence. Benjamin A. Mooso, et al. J Urol. ;193(1):19-29. PMC4405894, Figure 3

Pathway of all possible EGFR family dimer combinations showing various growth factors known to activate EGFR family and all possible dimer combinations. EGFR primarily signals through canonical SRC and RAS pathways leading to migration, invasion, adhesion, angiogenesis and survival of cancer cells. ERBB4 signals through STAT5 pathway, which leads to proliferation, apoptosis, differentiation and inflammation. EGF, epidermal growth factor. TGF-α, transforming growth factor-α.

Possible Homo sapiens genes, matched automatically to the figure's text: TGFA, EGF, SRC, STAT3, MTOR, EGFR, ERBB2, ERBB4, ERBB3
